# Perindoprilat
KEGG compound C21517

Properties:
Formula: C17H28N2O5
Exact mass: 340.1998
Mol weight: 340.41

Classification:
Prodrugs [br08324.html]

Cross-references:
PubChem: 336445155
PDB-CCD: X94[PDBj]
